Organism: Vesicomyosocius okutanii subsp. Calyptogena okutanii (strain HA)

Member: Elongation factor P, gene efp (COSY_0151), UniProt A5CXM6
  Location: Cytoplasm
  Function: Involved in peptide bond synthesis. Alleviates ribosome stalling that occurs when 3 or more consecutive Pro residues or the sequence PPG is present in a protein, possibly by augmenting the peptidyl transferase activity of the ribosome. Modification of Lys-34 is required for alleviation.
  Evidence for the pathway: by sequence model

Pathway: polypeptide chain elongation (protein biosynthesis) in Vesicomyosocius okutanii subsp. Calyptogena okutanii (strain HA).
